Orvepitant
KEGG drug group DG01315

[Members]
  D09650  Orvepitant (USAN/INN)
  D09651  Orvepitant maleate (USAN)
